Coenzyme A biosynthesis in Persephonella marina (strain DSM 14350 / EX-H1)

Class: Cofactor biosynthesis

Sub-pathway: CoA from (R)-pantothenate
Step 1 of 5: Type III pantothenate kinase, gene coaX (PERMA_0451), UniProt C0QU76, EC 2.7.1.33
  (R)-pantothenate + ATP = (R)-4'-phosphopantothenate + ADP + H(+) [RHEA:16373]
  Cofactors: NH4(+), K(+)
  Location: Cytoplasm
  Evidence for the pathway: by sequence model
